Transport (pathway) (part 2 of 3)

ModelSEED model template for fungi. Each reaction is followed by the functional roles that bring it into a model.

Phosphoenolpyruvate [inside] + D-Fructose [outside] <=> Pyruvate [inside] + D-fructose-6-phosphate [inside] (rxn10175; gapfilling)
H+ [outside] + indol [outside] <=> H+ [inside] + indol [inside] (rxn10176; gapfilling)
Nitrite [inside] + Nitrate [outside] <=> Nitrite [outside] + Nitrate [inside] (rxn10177; gapfilling)
2 H+ [outside] + Na+ [inside] <=> 2 H+ [inside] + Na+ [outside] (rxn10178; gapfilling)
3 H+ [outside] + 2 Na+ [inside] <=> 3 H+ [inside] + 2 Na+ [outside] (rxn10179; gapfilling)
Phosphoenolpyruvate [inside] + N-Acetyl-D-mannosamine [outside] <=> Pyruvate [inside] + N-Acetylmannosamine 6-phosphate [inside] (rxn10183; gapfilling)
L-Serine [outside] + Na+ [outside] <=> L-Serine [inside] + Na+ [inside] (rxn10185; gapfilling)
L-Threonine [outside] + Na+ [outside] <=> L-Threonine [inside] + Na+ [inside] (rxn10186; gapfilling)
H+ [outside] + ABEE [outside] <=> H+ [inside] + ABEE [inside] (rxn10421; gapfilling)
H+ [outside] + ACTN [outside] <=> H+ [inside] + ACTN [inside] (rxn10426; gapfilling)
H+ [outside] + ALCTT [outside] <=> H+ [inside] + ALCTT [inside] (rxn10438; gapfilling)
H2O [inside] + ATP [inside] + Ca2+ [outside] <=> ADP [inside] + Phosphate [inside] + Ca2+ [inside] + H+ [inside] (rxn10447; gapfilling)
Ca2+ [inside] + Na+ [outside] <=> Ca2+ [outside] + Na+ [inside] (rxn10448; gapfilling)
H2O [inside] + ATP [inside] + Cobinamide [outside] <=> ADP [inside] + Phosphate [inside] + H+ [inside] + Cobinamide [inside] (rxn10449; gapfilling)
H2O [inside] + ATP [inside] + Cob(I)alamin-HBI [outside] <=> ADP [inside] + Phosphate [inside] + H+ [inside] + Cob(I)alamin-HBI [inside] (rxn10450; gapfilling)
H2O [inside] + ATP [inside] + Cd2+ [outside] <=> ADP [inside] + Phosphate [inside] + H+ [inside] + Cd2+ [inside] (rxn10453; gapfilling)
MTTL [outside] <=> MTTL [inside] (rxn10470; gapfilling)
Methane [outside] <=> Methane [inside] (rxn10471; gapfilling)
CO [inside] <=> CO [outside] (rxn10480; gapfilling)
H+ [outside] + (CH3)2NH [outside] <=> H+ [inside] + (CH3)2NH [inside] (rxn10497; gapfilling)
Methyl sulfide [outside] <=> Methyl sulfide [inside] (rxn10500; gapfilling)
1.8 H+ [inside] + H2 [outside] + methanophenazine (oxidized) [inside] <=> 1.8 H+ [outside] + methanophenazine (reduced) [inside] (rxn10517; gapfilling)
Glycine [outside] + Na+ [outside] <=> Glycine [inside] + Na+ [inside] (rxn10537; conditional)
  requires: Na(+)-linked D-alanine glycine permease
H2S [outside] <=> H2S [inside] (rxn10541; gapfilling)
H2 [inside] <=> H2 [outside] (rxn10542; gapfilling)
H2O [inside] + ATP [inside] + K+ [outside] <=> ADP [inside] + Phosphate [inside] + H+ [outside] + K+ [inside] (rxn10558; gapfilling)
H+ [outside] + 4-Hydroxyphenylacetate [outside] <=> H+ [inside] + 4-Hydroxyphenylacetate [inside] (rxn10559; gapfilling)
H+ [inside] + Indoleacetate [inside] <=> H+ [outside] + Indoleacetate [outside] (rxn10560; gapfilling)
Methanol [outside] <=> Methanol [inside] (rxn10570; gapfilling)
H2O [inside] + ATP [inside] + Mg [outside] => ADP [inside] + Phosphate [inside] + H+ [inside] + Mg [inside] (rxn10571; universal)
H+ [outside] + monomethylamine [outside] <=> H+ [inside] + monomethylamine [inside] (rxn10573; gapfilling)
1.7 Na+ [inside] + CoM [inside] + N5-methyl-tetrahydrosarcinapterin [inside] <=> 1.7 Na+ [outside] + Methyl CoM [inside] + tetrahydrosarcinapterin [inside] (rxn10576; gapfilling)
N2 [outside] <=> N2 [inside] (rxn10577; gapfilling)
H2O [inside] + ATP [inside] + K+ [outside] + Na+ [inside] <=> ADP [inside] + Phosphate [inside] + H+ [inside] + K+ [inside] + Na+ [outside] (rxn10578; gapfilling)
Ni2+ [inside] <=> Ni2+ [outside] (rxn10581; gapfilling)
H+ [outside] + PACT [outside] <=> H+ [inside] + PACT [inside] (rxn10587; gapfilling)
H+ [outside] + Sulfite [outside] <=> H+ [inside] + Sulfite [inside] (rxn10604; gapfilling)
S [outside] <=> S [inside] (rxn10605; gapfilling)
H+ [outside] + (CH3)3N [outside] <=> H+ [inside] + (CH3)3N [inside] (rxn10614; gapfilling)
unknown degradation product of cbl1 for adocbl-HBI synthesis [outside] <=> unknown degradation product of cbl1 for adocbl-HBI synthesis [inside] (rxn10616; gapfilling)
unknown riboflavin degradation product [outside] <=> unknown riboflavin degradation product [inside] (rxn10617; gapfilling)
2 Cytochrome c3+ + QH2 <=> 2 Cytochrome c2+ + Q (rxn10811; gapfilling)
H+ [outside] + L-Lactate [inside] <=> H+ [inside] + L-Lactate [outside] (rxn10818; gapfilling)
phenol palmitic acid [outside] <=> phenol palmitic acid [inside] (rxn10819; gapfilling)
K+ [inside] + Na+ [outside] <=> K+ [outside] + Na+ [inside] (rxn10820; gapfilling)
H2O [inside] + ATP [inside] + D-Arabinose [outside] <=> ADP [inside] + Phosphate [inside] + H+ [inside] + D-Arabinose [inside] (rxn10822; gapfilling)
Nitrite [inside] <=> Nitrite [outside] (rxn10823; conditional)
  requires: Nitrite extrusion protein NarK
Ornithine [outside] <=> Ornithine [inside] (rxn10824; conditional)
  requires: Ornithine transporter
phenol phthiocerol dimycocerosate (Mtb) [inside] <=> phenol phthiocerol dimycocerosate (Mtb) [outside] (rxn10825; gapfilling)
H2CO3 [outside] <=> H2CO3 [inside] (rxn10826; gapfilling)
H+ [outside] + Shikimate [outside] <=> H+ [inside] + Shikimate [inside] (rxn10827; gapfilling)
NO [outside] <=> NO [inside] (rxn10828; gapfilling)
bimane [inside] <=> bimane [outside] (rxn10830; gapfilling)
Indoleacetaldehyde [inside] <=> Indoleacetaldehyde [outside] (rxn10831; gapfilling)
H2O [inside] + ATP [inside] + Maltoheptaose [outside] <=> ADP [inside] + Phosphate [inside] + H+ [inside] + Maltoheptaose [inside] (rxn10833; gapfilling)
L-Lysine [outside] <=> L-Lysine [inside] (rxn10834; gapfilling)
acetyl-cystine-bimane [inside] <=> acetyl-cystine-bimane [outside] (rxn10835; gapfilling)
Propionate [inside] => Propionate [outside] (rxn10836; gapfilling)
phthiocerol dimycocerosate A (Mtb) [inside] <=> phthiocerol dimycocerosate A (Mtb) [outside] (rxn10837; gapfilling)
H2O [inside] + ATP [inside] + TRHL [outside] <=> ADP [inside] + Phosphate [inside] + H+ [inside] + TRHL [inside] (rxn10839; gapfilling)
L-Arginine [outside] <=> L-Arginine [inside] (rxn10840; gapfilling)
Aminoethanol [outside] <=> Aminoethanol [inside] (rxn10841; gapfilling)
H2O [inside] + ATP [inside] + Citrate [outside] <=> ADP [inside] + Phosphate [inside] + H+ [inside] + Citrate [inside] (rxn10842; gapfilling)
Nicotinamide [outside] <=> Nicotinamide [inside] (rxn10867; gapfilling)
H2O [inside] + ATP [inside] + L-Serine [outside] <=> ADP [inside] + Phosphate [inside] + L-Serine [inside] + H+ [inside] (rxn10883; gapfilling)
Guanosine [outside] <=> Guanosine [inside] (rxn10897; gapfilling)
L-Threonine [outside] <=> L-Threonine [inside] (rxn10898; gapfilling)
Na+ [outside] <=> Na+ [inside] (rxn10899; gapfilling)
H+ [outside] + Fumarate [inside] <=> H+ [inside] + Fumarate [outside] (rxn10901; gapfilling)
Acetate [outside] <=> Acetate [inside] (rxn10904; gapfilling)
L-Aspartate [outside] <=> L-Aspartate [inside] (rxn10906; gapfilling)
Orotate [outside] <=> Orotate [inside] (rxn10908; gapfilling)
NADPH [inside] + 3 H+ [inside] + Menaquinone6 [inside] <=> NADP [inside] + 2 H+ [outside] + Menaquinol6 [inside] (rxn10910; gapfilling)
Galactose [outside] <=> Galactose [inside] (rxn10911; gapfilling)
Thymidine [outside] <=> Thymidine [inside] (rxn10916; gapfilling)
L-Glutamate [outside] <=> L-Glutamate [inside] (rxn10917; gapfilling)
Adenine [outside] <=> Adenine [inside] (rxn10918; gapfilling)
Heme [outside] <=> Heme [inside] (rxn10919; gapfilling)
L-Alanine [outside] <=> L-Alanine [inside] (rxn10921; gapfilling)
2-Oxoglutarate [outside] <=> 2-Oxoglutarate [inside] (rxn10923; gapfilling)
L-Glutamine [outside] <=> L-Glutamine [inside] (rxn10928; gapfilling)
Pyruvate [outside] <=> Pyruvate [inside] (rxn10929; gapfilling)
L-Histidine [outside] <=> L-Histidine [inside] (rxn10932; gapfilling)
L-Isoleucine [outside] <=> L-Isoleucine [inside] (rxn10933; gapfilling)
Nitrate [outside] <=> Nitrate [inside] (rxn10935; gapfilling)
Acetamide [outside] <=> Acetamide [inside] (rxn10936; gapfilling)
Deoxyadenosine [outside] <=> Deoxyadenosine [inside] (rxn10939; gapfilling)
Acrylamide [outside] <=> Acrylamide [inside] (rxn10941; gapfilling)
Citrate [outside] <=> Citrate [inside] (rxn10946; gapfilling)
Acetoacetate [outside] <=> Acetoacetate [inside] (rxn10960; gapfilling)
Fe+2 [outside] <=> Fe+2 [inside] (rxn10963; gapfilling)
D-Serine [outside] <=> D-Serine [inside] (rxn10965; gapfilling)
L-Malate [outside] <=> L-Malate [inside] (rxn10967; gapfilling)
2 H+ [inside] + H2 [outside] + Menaquinone6 [inside] <=> 2 H+ [outside] + Menaquinol6 [inside] (rxn10968; gapfilling)
L-Tyrosine [outside] <=> L-Tyrosine [inside] (rxn10974; gapfilling)
L-Methionine [outside] <=> L-Methionine [inside] (rxn10976; gapfilling)
H+ [outside] + Nitrate [inside] <=> H+ [inside] + Nitrate [outside] (rxn10977; gapfilling)
H+ [outside] + Orotate [outside] <=> H+ [inside] + Orotate [inside] (rxn10978; gapfilling)
Pimelate [outside] <=> Pimelate [inside] (rxn10979; gapfilling)
Deoxyuridine [outside] <=> Deoxyuridine [inside] (rxn10984; gapfilling)
Uridine [outside] <=> Uridine [inside] (rxn10987; gapfilling)
4 H+ [inside] + 2 Cytochrome c3+ [inside] + Menaquinol6 [inside] <=> 4 H+ [outside] + 2 Cytochrome c2+ [inside] + Menaquinone6 [inside] (rxn10990; gapfilling)
D-Alanine [outside] <=> D-Alanine [inside] (rxn10991; gapfilling)
Uracil [outside] <=> Uracil [inside] (rxn10993; gapfilling)
Cytidine [outside] <=> Cytidine [inside] (rxn10997; gapfilling)
L-Cysteine [outside] <=> L-Cysteine [inside] (rxn10998; gapfilling)
L-Serine [outside] <=> L-Serine [inside] (rxn10999; gapfilling)
Adenosine [outside] <=> Adenosine [inside] (rxn11000; gapfilling)
L-Leucine [outside] <=> L-Leucine [inside] (rxn11003; gapfilling)
Thiamin [outside] <=> Thiamin [inside] (rxn11006; gapfilling)
Fumarate [outside] <=> Fumarate [inside] (rxn11013; gapfilling)
Deoxycytidine [outside] <=> Deoxycytidine [inside] (rxn11014; gapfilling)
L-Lactate [outside] <=> L-Lactate [inside] (rxn11016; gapfilling)
L-Phenylalanine [outside] <=> L-Phenylalanine [inside] (rxn11018; gapfilling)
Ca2+ [outside] + Citrate [outside] <=> Ca2+ [inside] + Citrate [inside] (rxn11077; gapfilling)
Citrate [outside] + Mg [outside] <=> Citrate [inside] + Mg [inside] (rxn11078; gapfilling)
H+ [outside] + Lactate [outside] <=> H+ [inside] + Lactate [inside] (rxn11116; gapfilling)
2 H+ [outside] + L-Malate [outside] + Na+ [inside] + Lactate [inside] <=> 2 H+ [inside] + L-Malate [inside] + Na+ [outside] + Lactate [outside] (rxn11137; gapfilling)
Proline [outside] <=> L-Proline [inside] (rxn11167; gapfilling)
H+ [outside] + DPEP [outside] <=> H+ [inside] + DPEP [inside] (rxn11229; gapfilling)
H+ [outside] + TPEP [outside] <=> H+ [inside] + TPEP [inside] (rxn11230; gapfilling)
Glycerol-3-phosphate [outside] <=> Glycerol-3-phosphate [inside] (rxn11234; gapfilling)
H2O [inside] + ATP [inside] + Spermidine [outside] => ADP [inside] + Phosphate [inside] + H+ [inside] + Spermidine [inside] (rxn11262; conditional)
  requires: spermidine/putrescine ABC transporter permease protein
H2O [inside] + ATP [inside] + Putrescine [outside] => ADP [inside] + Phosphate [inside] + H+ [inside] + Putrescine [inside] (rxn11263; conditional)
  requires: spermidine/putrescine ABC transporter permease protein
ACTN [inside] <=> ACTN [outside] (rxn11319; gapfilling)
ALCTT [inside] <=> ALCTT [outside] (rxn11320; gapfilling)
BDOH [inside] => BDOH [outside] (rxn11322; gapfilling)
H+ [outside] + Cysteine [outside] <=> H+ [inside] + L-Cysteine [inside] (rxn11324; gapfilling)
DTYL [inside] <=> DTYL [outside] (rxn11325; gapfilling)
GABA [inside] <=> GABA [outside] (rxn11326; gapfilling)
HPL [inside] <=> HPL [outside] (rxn11329; gapfilling)
H+ [outside] + Nicotinamide [outside] <=> H+ [inside] + Nicotinamide [inside] (rxn11334; gapfilling)
PACT [inside] <=> PACT [outside] (rxn11336; gapfilling)
PLCT [inside] <=> PLCT [outside] (rxn11338; gapfilling)
L-Proline [inside] <=> Proline [outside] (rxn11339; gapfilling)
Phosphoenolpyruvate [inside] + Galactose [outside] <=> Pyruvate [inside] + 6-Phospho-D-galactose [inside] (rxn11342; gapfilling)
Butyrate [inside] => Butyrate [outside] (rxn11382; gapfilling)
H+ [outside] + N-Acetyl-D-chondrosamine [outside] <=> H+ [inside] + N-Acetyl-D-chondrosamine [inside] (rxn11396; gapfilling)
H+ [outside] + beta-Methylglucoside [outside] <=> H+ [inside] + beta-Methylglucoside [inside] (rxn11397; gapfilling)
2 H+ [outside] + meso-Tartrate [outside] <=> 2 H+ [inside] + meso-Tartrate [inside] (rxn11398; gapfilling)
H+ [outside] + L-Gulonolactone [outside] <=> H+ [inside] + L-Gulonolactone [inside] (rxn11399; gapfilling)
H+ [outside] + 2',3'-Cyclic AMP [outside] <=> H+ [inside] + 2',3'-Cyclic AMP [inside] (rxn11400; gapfilling)
H+ [outside] + 2',3'-Cyclic CMP [outside] <=> H+ [inside] + 2',3'-Cyclic CMP [inside] (rxn11401; gapfilling)
H+ [outside] + 2',3'-Cyclic UMP [outside] <=> H+ [inside] + 2',3'-Cyclic UMP [inside] (rxn11402; gapfilling)
H+ [outside] + Uridine 2'-phosphate [outside] <=> H+ [inside] + Uridine 2'-phosphate [inside] (rxn11403; gapfilling)
H+ [outside] + Methyl beta-D-galactoside [outside] <=> H+ [inside] + Methyl beta-D-galactoside [inside] (rxn11404; gapfilling)
Phenethylamine [outside] <=> Phenethylamine [inside] (rxn11405; gapfilling)
2 H+ [outside] + N-Carbamyl-L-glutamate [outside] <=> 2 H+ [inside] + N-Carbamyl-L-glutamate [inside] (rxn11406; gapfilling)
H+ [outside] + L-Threonine phosphate [outside] <=> H+ [inside] + L-Threonine phosphate [inside] (rxn11407; gapfilling)
H+ [outside] + alpha-Tolualdehyde [outside] <=> H+ [inside] + alpha-Tolualdehyde [inside] (rxn11408; gapfilling)
4-Hydroxy-benzylalcohol [outside] <=> 4-Hydroxy-benzylalcohol [inside] (rxn12376; gapfilling)
Anthranilate [outside] <=> Anthranilate [inside] (rxn12383; gapfilling)
Phenylcarbinol [outside] <=> Phenylcarbinol [inside] (rxn12384; gapfilling)
SALC [outside] <=> SALC [inside] (rxn12401; gapfilling)
Octane [outside] <=> Octane [inside] (rxn12402; gapfilling)
D-Aspartate [outside] <=> D-Aspartate [inside] (rxn12404; gapfilling)
4-Guanidinobutanoate [outside] <=> 4-Guanidinobutanoate [inside] (rxn12407; gapfilling)
benzylacetate [outside] <=> benzylacetate [inside] (rxn12408; gapfilling)
ethylsalicylate [outside] <=> ethylsalicylate [inside] (rxn12409; gapfilling)
Aspirin [outside] <=> Aspirin [inside] (rxn12410; gapfilling)
4-hydroxybenzylacetate [outside] <=> 4-hydroxybenzylacetate [inside] (rxn12411; gapfilling)
Dihydrocaffeic acid [outside] <=> Dihydrocaffeic acid [inside] (rxn12412; gapfilling)
Fe [outside] <=> Fe [inside] (rxn12420; gapfilling)
GLCN [outside] <=> GLCN [inside] (rxn12424; gapfilling)
Glycolate [inside] <=> Glycolate [outside] (rxn12426; gapfilling)
BET [outside] <=> BET [inside] (rxn12430; gapfilling)
D-Mucic acid [outside] <=> D-Mucic acid [inside] (rxn12441; gapfilling)
D-Glucarate [outside] <=> D-Glucarate [inside] (rxn12442; gapfilling)
H2O [inside] + ATP [inside] + Toluol [outside] <=> ADP [inside] + Phosphate [inside] + H+ [inside] + Toluol [inside] (rxn12443; gapfilling)
Sulfite [inside] <=> Sulfite [outside] (rxn12453; gapfilling)
2 H+ [outside] + Carbamoylphosphate [outside] <=> 2 H+ [inside] + Carbamoylphosphate [inside] (rxn12519; gapfilling)
H+ [outside] + D-Allose [outside] <=> H+ [inside] + D-Allose [inside] (rxn12520; gapfilling)
H+ [outside] + D-Threonine [outside] <=> H+ [inside] + D-Threonine [inside] (rxn12521; gapfilling)
H+ [outside] + 2-Oxobutyrate [outside] <=> H+ [inside] + 2-Oxobutyrate [inside] (rxn12522; gapfilling)
H+ [outside] + ala-L-glu-L [outside] <=> H+ [inside] + ala-L-glu-L [inside] (rxn12523; gapfilling)
H+ [outside] + alpha-Methyl-D-glucoside [outside] <=> H+ [inside] + alpha-Methyl-D-glucoside [inside] (rxn12524; gapfilling)
H+ [outside] + MEK [outside] <=> H+ [inside] + MEK [inside] (rxn12525; gapfilling)
H+ [inside] + GLUM [outside] <=> H+ [outside] + GLUM [inside] (rxn12526; gapfilling)
H+ [inside] + Lanthionine [outside] <=> H+ [outside] + Lanthionine [inside] (rxn12527; gapfilling)
H+ [outside] + Acetylcysteine [outside] <=> H+ [inside] + Acetylcysteine [inside] (rxn12528; gapfilling)
H+ [outside] + Glycerol [outside] <=> H+ [inside] + Glycerol [inside] (rxn12529; gapfilling)
H+ [outside] + D-Aspartate [outside] <=> H+ [inside] + D-Aspartate [inside] (rxn12530; gapfilling)
H+ [outside] + D-Methionine [outside] <=> H+ [inside] + D-Methionine [inside] (rxn12531; gapfilling)
H+ [outside] + Xylitol [outside] <=> H+ [inside] + Xylitol [inside] (rxn12532; gapfilling)
H+ [inside] + Phenethylamine [outside] <=> H+ [outside] + Phenethylamine [inside] (rxn12533; gapfilling)
H+ [outside] + Djenkolate [outside] <=> H+ [inside] + Djenkolate [inside] (rxn12534; gapfilling)
H+ [outside] + Isethionate [outside] <=> H+ [inside] + Isethionate [inside] (rxn12535; gapfilling)
H+ [outside] + sorbate [outside] <=> H+ [inside] + sorbate [inside] (rxn12536; gapfilling)
H+ [outside] + D-fructose-6-phosphate [outside] <=> H+ [inside] + D-fructose-6-phosphate [inside] (rxn12537; gapfilling)
H+ [outside] + Tween 80 [outside] <=> H+ [inside] + Tween 80 [inside] (rxn12538; gapfilling)
H+ [outside] + Salicin [outside] <=> H+ [inside] + Salicin [inside] (rxn12540; gapfilling)
H+ [outside] + Ethionine [outside] <=> H+ [inside] + Ethionine [inside] (rxn12541; gapfilling)
H+ [outside] + gly-asn-L [outside] <=> H+ [inside] + gly-asn-L [inside] (rxn12542; gapfilling)
2 H+ [outside] + sebacate [outside] <=> 2 H+ [inside] + sebacate [inside] (rxn12543; gapfilling)
H+ [outside] + met-L-ala-L [outside] <=> H+ [inside] + met-L-ala-L [inside] (rxn12544; gapfilling)
3 H+ [outside] + 3-Oxalomalate [outside] <=> 3 H+ [inside] + 3-Oxalomalate [inside] (rxn12545; gapfilling)
H+ [outside] + Lactitol dihydrate [outside] <=> H+ [inside] + Lactitol dihydrate [inside] (rxn12546; gapfilling)
H+ [outside] + 2',3'-Cyclic GMP [outside] <=> H+ [inside] + 2',3'-Cyclic GMP [inside] (rxn12547; gapfilling)
H+ [outside] + Amylotriose [outside] <=> H+ [inside] + Amylotriose [inside] (rxn12548; gapfilling)
H+ [outside] + 4-Hydroxybenzoate [outside] <=> H+ [inside] + 4-Hydroxybenzoate [inside] (rxn12549; gapfilling)
H+ [outside] + 2-Oxovalerate [outside] <=> H+ [inside] + 2-Oxovalerate [inside] (rxn12550; gapfilling)
H+ [outside] + D-Lyxitol [outside] <=> H+ [inside] + D-Lyxitol [inside] (rxn12551; gapfilling)
H+ [outside] + Gly-Met [outside] <=> H+ [inside] + Gly-Met [inside] (rxn12552; gapfilling)
H+ [outside] + Glycerone [outside] <=> H+ [inside] + Glycerone [inside] (rxn12553; gapfilling)
H+ [outside] + Taurine [outside] <=> H+ [inside] + Taurine [inside] (rxn12554; gapfilling)
H+ [outside] + Gly-Gln [outside] <=> H+ [inside] + Gly-Gln [inside] (rxn12555; gapfilling)
H+ [outside] + Decanoate [outside] <=> H+ [inside] + Decanoate [inside] (rxn12556; gapfilling)
2 H+ [outside] + S-Citramalate [outside] <=> 2 H+ [inside] + S-Citramalate [inside] (rxn12557; gapfilling)
2 H+ [outside] + Ala-Leu [outside] <=> 2 H+ [inside] + Ala-Leu [inside] (rxn12558; gapfilling)
H+ [outside] + butanesulfonate [outside] <=> H+ [inside] + butanesulfonate [inside] (rxn12559; gapfilling)
H+ [outside] + Hypotaurine [outside] <=> H+ [inside] + Hypotaurine [inside] (rxn12560; gapfilling)
H+ [outside] + 3-Hydroxyisobutyrate [outside] <=> H+ [inside] + 3-Hydroxyisobutyrate [inside] (rxn12561; gapfilling)
2 H+ [outside] + Itaconate [outside] <=> 2 H+ [inside] + Itaconate [inside] (rxn12562; gapfilling)
H+ [outside] + Acetamide [outside] <=> H+ [inside] + Acetamide [inside] (rxn12563; gapfilling)
H+ [outside] + Biuret [outside] <=> H+ [inside] + Biuret [inside] (rxn12564; gapfilling)
H+ [outside] + 4-Hydroxybutanoate [outside] <=> H+ [inside] + 4-Hydroxybutanoate [inside] (rxn12565; gapfilling)
H+ [outside] + 5-Aminopentanoate [outside] <=> H+ [inside] + 5-Aminopentanoate [inside] (rxn12566; gapfilling)
H+ [inside] + 3-Sulfinoalanine [outside] <=> H+ [outside] + 3-Sulfinoalanine [inside] (rxn12567; gapfilling)
2 H+ [outside] + Ala-Gln [outside] <=> 2 H+ [inside] + Ala-Gln [inside] (rxn12568; gapfilling)
2 H+ [outside] + Malonate [outside] <=> 2 H+ [inside] + Malonate [inside] (rxn12569; gapfilling)
H+ [outside] + N-Acetylmethionine [outside] <=> H+ [inside] + N-Acetylmethionine [inside] (rxn12570; gapfilling)
H+ [outside] + Quinate [outside] <=> H+ [inside] + Quinate [inside] (rxn12571; gapfilling)
2 H+ [outside] + Citraconate [outside] <=> 2 H+ [inside] + Citraconate [inside] (rxn12572; gapfilling)
H+ [outside] + Epsilcapramine [outside] <=> H+ [inside] + Epsilcapramine [inside] (rxn12573; gapfilling)
H+ [outside] + D-Arabinose [outside] <=> H+ [inside] + D-Arabinose [inside] (rxn12574; gapfilling)
H+ [outside] + D-glucose-6-phosphate [outside] <=> H+ [inside] + D-glucose-6-phosphate [inside] (rxn12575; gapfilling)
H+ [outside] + gly-pro-L [outside] <=> H+ [inside] + gly-pro-L [inside] (rxn12576; gapfilling)
H+ [outside] + Lipoamide [outside] <=> H+ [inside] + Lipoamide [inside] (rxn12577; gapfilling)
H+ [outside] + Ursin [outside] <=> H+ [inside] + Ursin [inside] (rxn12578; gapfilling)
H+ [outside] + Thyminose [outside] <=> H+ [inside] + Thyminose [inside] (rxn12579; gapfilling)
H+ [outside] + Phosphotyrosine [outside] <=> H+ [inside] + Phosphotyrosine [inside] (rxn12580; gapfilling)
H+ [outside] + Mannan [outside] <=> H+ [inside] + Mannan [inside] (rxn12581; gapfilling)
H+ [outside] + Glucose-1-phosphate [outside] <=> H+ [inside] + Glucose-1-phosphate [inside] (rxn12582; gapfilling)
H+ [outside] + Dulcose [outside] <=> H+ [inside] + Dulcose [inside] (rxn12583; gapfilling)
H+ [outside] + Sulfanilic acid [outside] <=> H+ [inside] + Sulfanilic acid [inside] (rxn12584; gapfilling)
H+ [outside] + 2-Hydroxybutyrate [outside] <=> H+ [inside] + 2-Hydroxybutyrate [inside] (rxn12585; gapfilling)
H+ [inside] + Octopamine [outside] <=> H+ [outside] + Octopamine [inside] (rxn12586; gapfilling)
H+ [outside] + D-Mannitol [outside] <=> H+ [inside] + D-Mannitol [inside] (rxn12587; gapfilling)
H+ [outside] + tricarballylate [outside] <=> H+ [inside] + tricarballylate [inside] (rxn12588; gapfilling)
H+ [outside] + SALC [outside] <=> H+ [inside] + SALC [inside] (rxn12589; gapfilling)
H+ [outside] + trans-4-Hydroxy-L-proline [outside] <=> H+ [inside] + trans-4-Hydroxy-L-proline [inside] (rxn12590; gapfilling)
2 H+ [outside] + Tartrate [outside] <=> 2 H+ [inside] + Tartrate [inside] (rxn12591; gapfilling)
H+ [outside] + methanesulfonate [outside] <=> H+ [inside] + methanesulfonate [inside] (rxn12592; gapfilling)
H+ [outside] + Laminarin [outside] <=> H+ [inside] + Laminarin [inside] (rxn12593; gapfilling)
2 H+ [outside] + Ala-His [outside] <=> 2 H+ [inside] + Ala-His [inside] (rxn12594; gapfilling)
H+ [outside] + Tween 20 [outside] <=> H+ [inside] + Tween 20 [inside] (rxn12595; gapfilling)
H+ [outside] + Hexanoate [outside] <=> H+ [inside] + Hexanoate [inside] (rxn12596; gapfilling)
2 H+ [inside] + Agmatine [outside] <=> 2 H+ [outside] + Agmatine [inside] (rxn12597; gapfilling)
H+ [outside] + CELB [outside] <=> H+ [inside] + CELB [inside] (rxn12598; gapfilling)
2 H+ [outside] + Mucic acid [outside] <=> 2 H+ [inside] + Mucic acid [inside] (rxn12599; gapfilling)
H+ [outside] + gly-glu-L [outside] <=> H+ [inside] + gly-glu-L [inside] (rxn12600; gapfilling)
H+ [outside] + L-Cysteate [outside] <=> H+ [inside] + L-Cysteate [inside] (rxn12602; gapfilling)
H+ [outside] + L-Methionine S-oxide [outside] <=> H+ [inside] + L-Methionine S-oxide [inside] (rxn12603; gapfilling)
H+ [outside] + Urocanate [outside] <=> H+ [inside] + Urocanate [inside] (rxn12604; gapfilling)
H+ [outside] + Carnitine [outside] <=> H+ [inside] + Carnitine [inside] (rxn12605; gapfilling)
H+ [outside] + 1,2-Propanediol [outside] <=> H+ [inside] + 1,2-Propanediol [inside] (rxn12606; gapfilling)
H+ [inside] + Isobutylamine [outside] <=> H+ [outside] + Isobutylamine [inside] (rxn12607; gapfilling)
H+ [outside] + gly-asp-L [outside] <=> H+ [inside] + gly-asp-L [inside] (rxn12608; gapfilling)
H+ [outside] + Thiourea [outside] <=> H+ [inside] + Thiourea [inside] (rxn12609; gapfilling)
H+ [outside] + Glycerol 2-phosphate [outside] <=> H+ [inside] + Glycerol 2-phosphate [inside] (rxn12610; gapfilling)
2 H+ [outside] + N-Acetyl-L-glutamate [outside] <=> 2 H+ [inside] + N-Acetyl-L-glutamate [inside] (rxn12612; gapfilling)
H+ [outside] + D-Cysteine [outside] <=> H+ [inside] + D-Cysteine [inside] (rxn12613; gapfilling)
2 H+ [outside] + Oxalate [outside] <=> 2 H+ [inside] + Oxalate [inside] (rxn12615; gapfilling)
H+ [outside] + ala-L-Thr-L [outside] <=> H+ [inside] + ala-L-Thr-L [inside] (rxn12616; gapfilling)
H+ [outside] + D-Glucosamine phosphate [outside] <=> H+ [inside] + D-Glucosamine phosphate [inside] (rxn12617; gapfilling)
H+ [outside] + Phycite [outside] <=> H+ [inside] + Phycite [inside] (rxn12618; gapfilling)
H+ [outside] + Melezitose [outside] <=> H+ [inside] + Melezitose [inside] (rxn12619; gapfilling)
H+ [outside] + L-Xylose [outside] <=> H+ [inside] + L-Xylose [inside] (rxn12620; gapfilling)
H+ [inside] + Cysteamine [outside] <=> H+ [outside] + Cysteamine [inside] (rxn12622; gapfilling)
H+ [outside] + L-Lyxitol [outside] <=> H+ [inside] + L-Lyxitol [inside] (rxn12623; gapfilling)
H+ [outside] + L-Sorbose [outside] <=> H+ [inside] + L-Sorbose [inside] (rxn12624; gapfilling)
H+ [inside] + L-alanylglycine [outside] <=> H+ [outside] + L-alanylglycine [inside] (rxn12625; gapfilling)
H+ [outside] + Glycogen [outside] <=> H+ [inside] + Glycogen [inside] (rxn12627; gapfilling)
H+ [outside] + ala-L-asp-L [outside] <=> H+ [inside] + ala-L-asp-L [inside] (rxn12628; gapfilling)
H+ [outside] + (S)-2-Aminobutanoate [outside] <=> H+ [inside] + (S)-2-Aminobutanoate [inside] (rxn12629; gapfilling)